Pathway figure: Ferroptosis in Cancer Progression
Paper: Ferroptosis in Cancer Progression. Rongyu Zhang, et al. Cells. 2023 Jul;12(14):1820. PMC10378139, F2
Text mining of the figure suggests these Homo sapiens genes: ACSL3, TAM, MT-CO2, EREG, EGF

Caption: Ferroptosis in cancer progression. Erianin can inhibit cancer cell proliferation by G2/M phase arresting, and trigger ferroptosis. Enhanced expression of EMT-TFs reverses the ferroptosis sensitivity of cancer cells. Both the high tendency of ferroptosis and EMT suggest a poor prognosis of cancer. Processes characteristic of ferroptosis, such as ferritinophagy and ROS accumulation, are also found in drug induced EMT inhibition. MMPs can alter the tumor microenvironment and promote the absence of the basement membrane barrier, which makes the primary tumor more likely to enter the stroma and interact with tumor-associated stromal cells. Cytokines and growth factors are secreted by stromal cells and enhance the malignant traits of cancer cells. Cancer cells stimulate the formation of new blood vessels, which are more tortuous and prone to leakiness, and liable for cancer cells to enter the circulation. CTCs are coated by platelets to form an immune escape layer, which protects cancer cells from killing by NK cells. After reaching distant tissues, cancer cells penetrate the endothelial and pericyte layers to enter the target organ. To adapt to the new microenvironment, BMDCs are recruited and help to form the “premetastatic niche”. Hypoxia induces angiogenesis, which is controlled by HIFs, while the HIF pathway promotes ferroptosis susceptibility in several tumors. Exosomes and integrins both play roles in promoting angiogenesis and inhibiting ferroptosis. Higher levels of GSH and oleic acid and a lower level of free iron in lymph help reduce the ferroptosis of cancer cells, and that is why cancer cells in the lymph form more metastasis than those in blood.
